Possible Homo sapiens genes, matched automatically to the figure's text: BMPR2, BMPR1A, SMAD5, SMAD1

Caption: Diagrammatic representation of BMP signaling pathway. Bone morphogenetic proteins (BMPs) are members of the transforming growth factor β superfamily of cytokines and signal through serine/threonine receptors on the cell surface. BMP ligands bind to the BMP type I receptor BMPR1A or BMPR1B (also known as ALK6; not shown) in complex with the BMP type II receptor (BMPR2). Binding of ligand to the receptor complex stimulates BMPR1A to phosphorylate SMAD1/5/8 transcription factors, which translocate to the nucleus in combination with SMAD4 protein to regulate BMP-responsive genes. SMAD6 inhibits BMP signaling by inhibiting BMPR1A and BMPR1B activity [; ] or by competing with SMAD4 for binding with phosphorylated SMAD1 [], as indicated in the figure. It can also inhibit BMP signaling by recruiting Smad ubiquitin regulatory factor to activated BMP receptors to prime them for degradation [] and by binding certain transcription factors to repress transcription in the nucleus [].
Paper: Nonsynonymous variants in the SMAD6 gene predispose to congenital cardiovascular malformation. Huay L Tan, et al. Hum Mutat. 2012 Apr;33(4):720-727. PMC3492913, F1
Pathway figure: Diagrammatic representation of BMP signaling pathway
